DHG-mediated inhibition of platelet signaling pathways
Dihydrogeodin from Fennellia flavipes Modulates Platelet Aggregation via Downregulation of Calcium Signaling, αIIbβ3 Integrins, MAPK, and PI3K/Akt Pathways. Abdul Wahab Akram, et al. Mar Drugs. 2025 May;23(5). PMC12112792, F8

Schematic representation of DHG-mediated inhibition of platelet signaling pathways. DHG inhibits platelet aggregation while reducing ATP release, intracellular Ca2+ mobilization, αIIbβ3 integrin activation, clot retraction, and activation of the MAPK and PI3K/Akt pathways

Candidate Homo sapiens genes, from OCR of the figure and alias matching: NR1I2, JTB, COL6A1, COL6A2, COL6A3, COL6A5, COL6A6, COL7A1, COL8A1, COL8A2, COL9A1, COL9A2, COL9A3, COL10A1, COL11A1, COL11A2, COL12A1, COL13A1, COL14A1, COL15A1, COL16A1, COL17A1, COL18A1, COL19A1, COL20A1, COL21A1, COL22A1, COL23A1, COL24A1, COL25A1, COL26A1, COL27A1, COL28A1, COL1A1, COL1A2, COL4A1, COL4A2, COL4A3, COL4A4, COL4A5, COL4A6, COL5A1, COL5A2, COL5A3, GP6, WDTC1, P2RY12, RHOA, PLCG2, ROCK1, ROCK2, MLC1, MAPK8, MAPK9, MAPK10, EPHB2, MAPK1, MAPK3, CRK, MAPK14, AIMP2, GRAP2, AHSA1, POLDIP2, MAPK11, MAPK12, MAPK13, PIK3CA, PIK3CB, PIK3CD, PIK3CG, PIK3R3, PIK3R4, PIK3R5, PIK3R6, PIK3R1, PIK3R2, AKT1, AKT2, AKT3, ATP8A2
